MNXR132079: chalcone isomerase

Reaction: 4,2'-dihydroxychalcone (MNXM166284) = 4'-hydroxyflavanone (MNXM726006)
Mass and charge balanced.
Compounds:
- 4,2'-dihydroxychalcone (MNXM166284; chebi:231338), C15H12O3, charge 0, SMILES O=C(/C=C/C1=CC=C(O)C=C1)C1=CC=CC=C1O
- 4'-hydroxyflavanone (MNXM726006; chebi:34361), C15H12O3, charge 0, SMILES O=C1CC(C2=CC=C(O)C=C2)OC2=CC=CC=C12
EC numbers: 5.5.1.6 (chalcone isomerase)

The same reaction in each source database:
- SABIO-RK 13493: 4,2'-Dihydroxychalcone = 4'-Hydroxyflavanone
